17-(dimethylaminoethylamino)-17-demethoxygeldanamycin
Homo sapiens, Comparative Toxicogenomics Database, MeSH C448659

17-(dimethylaminoethylamino)-17-demethoxygeldanamycin results in decreased expression of protein:
- CDK4, MYC, RAF1 (PMID 19440035)
- CDK1, ERBB2 (PMID 24784839)
- CHEK1 (PMID 17085670)

17-(dimethylaminoethylamino)-17-demethoxygeldanamycin results in increased expression of protein:
- CDKN1A, CDKN1B (PMID 19440035)
- BCL2L11 (PMID 24784839)

17-(dimethylaminoethylamino)-17-demethoxygeldanamycin results in decreased stability of protein mutant form:
- ALK, EML4 (PMID 22912387)

17-(dimethylaminoethylamino)-17-demethoxygeldanamycin results in decreased phosphorylation of protein:
- MAPK1, MAPK3 (PMID 24784839)

17-(dimethylaminoethylamino)-17-demethoxygeldanamycin results in increased activity of protein:
- HSF1 (PMID 34170685)

Interactions in context:
- 17-(dimethylaminoethylamino)-17-demethoxygeldanamycin inhibits the reaction [TNF protein results in increased expression of ABCB1 mRNA] (PMID 37586545)
- 17-(dimethylaminoethylamino)-17-demethoxygeldanamycin inhibits the reaction [TNF protein results in increased expression of BCL2 mRNA] (PMID 37586545)
- 17-(dimethylaminoethylamino)-17-demethoxygeldanamycin promotes the reaction [Arsenic Trioxide results in increased phosphorylation of BUB1B protein] (PMID 19371599)
- 17-(dimethylaminoethylamino)-17-demethoxygeldanamycin inhibits the reaction [Doxorubicin results in increased activity of CASP3 protein] (PMID 17085670)
- 17-(dimethylaminoethylamino)-17-demethoxygeldanamycin promotes the reaction [Arsenic Trioxide results in increased cleavage of CASP9 protein] (PMID 19371599)
- [17-(dimethylaminoethylamino)-17-demethoxygeldanamycin co-treated with Vorinostat] results in decreased expression of CCND1 protein (PMID 19440035)
- [17-(dimethylaminoethylamino)-17-demethoxygeldanamycin co-treated with Vorinostat] results in decreased expression of CDK4 protein (PMID 19440035)
- 17-(dimethylaminoethylamino)-17-demethoxygeldanamycin inhibits the reaction [Doxorubicin results in increased phosphorylation of CHEK1 protein] (PMID 17085670)
- 17-(dimethylaminoethylamino)-17-demethoxygeldanamycin inhibits the reaction [TNF protein results in increased expression of EGFR mRNA] (PMID 37586545)
- 17-(dimethylaminoethylamino)-17-demethoxygeldanamycin inhibits the reaction [Oxygen deficiency results in increased expression of ENTPD1 protein] (PMID 27899277)
- 17-(dimethylaminoethylamino)-17-demethoxygeldanamycin inhibits the reaction [Oxygen deficiency results in increased expression of HIF1A protein] (PMID 27899277)
- 17-(dimethylaminoethylamino)-17-demethoxygeldanamycin inhibits the reaction [TNF protein results in increased expression of HIF1A mRNA] (PMID 37586545)
- 17-(dimethylaminoethylamino)-17-demethoxygeldanamycin inhibits the reaction [TNF protein results in increased expression of IL1B mRNA] (PMID 37586545)
- [17-(dimethylaminoethylamino)-17-demethoxygeldanamycin co-treated with Vorinostat] results in decreased expression of MYC protein (PMID 19440035)
- 17-(dimethylaminoethylamino)-17-demethoxygeldanamycin inhibits the reaction [TNF protein results in increased expression of NOS2 mRNA] (PMID 37586545)
- 5-methoxy-1,2-dimethyl-3-((4-nitrophenoxy)methyl)indole-4,7-dione inhibits the reaction [NQO1 protein results in increased reduction of 17-(dimethylaminoethylamino)-17-demethoxygeldanamycin] (PMID 16825487)
- NQO1 protein results in increased reduction of 17-(dimethylaminoethylamino)-17-demethoxygeldanamycin (PMID 16825487)
- 17-(dimethylaminoethylamino)-17-demethoxygeldanamycin inhibits the reaction [Oxygen deficiency results in increased expression of NT5E protein] (PMID 27899277)
- 17-(dimethylaminoethylamino)-17-demethoxygeldanamycin promotes the reaction [Arsenic Trioxide results in increased cleavage of PARP1 protein] (PMID 19371599)
- 17-(dimethylaminoethylamino)-17-demethoxygeldanamycin promotes the reaction [Arsenic Trioxide results in increased expression of PTTG1 protein] (PMID 19371599)
- [17-(dimethylaminoethylamino)-17-demethoxygeldanamycin co-treated with Vorinostat] results in decreased expression of RAF1 protein (PMID 19440035)
- 17-(dimethylaminoethylamino)-17-demethoxygeldanamycin inhibits the reaction [TNF protein affects the localization of RELA protein] (PMID 37586545)
- 17-(dimethylaminoethylamino)-17-demethoxygeldanamycin inhibits the reaction [TNF protein results in increased expression of RELA mRNA] (PMID 37586545)
- 17-(dimethylaminoethylamino)-17-demethoxygeldanamycin inhibits the reaction [morphine-3-glucuronide results in increased activity of TLR4 protein] (PMID 19833175)
- TP53 gene affects the susceptibility to 17-(dimethylaminoethylamino)-17-demethoxygeldanamycin (PMID 17085670)

Effects on cell and tissue processes:
- [17-(dimethylaminoethylamino)-17-demethoxygeldanamycin co-treated with Vorinostat] results in increased apoptotic process, in B-Lymphocytes, Cell Line, Tumor (PMID 19440035)
- [17-(dimethylaminoethylamino)-17-demethoxygeldanamycin co-treated with Vorinostat] results in increased apoptotic process, in B-Lymphocytes, Tumor Cells, Cultured (PMID 19440035)
- 17-(dimethylaminoethylamino)-17-demethoxygeldanamycin results in increased apoptotic process, in B-Lymphocytes, Cell Line, Tumor (PMID 19440035)
- 17-(dimethylaminoethylamino)-17-demethoxygeldanamycin results in decreased cell cycle, in B-Lymphocytes, Cell Line, Tumor (PMID 19440035)
- 17-(dimethylaminoethylamino)-17-demethoxygeldanamycin inhibits the reaction [Rotenone results in decreased cell population proliferation], in Neurons, Cell Line, Tumor (PMID 24304935)
- 17-(dimethylaminoethylamino)-17-demethoxygeldanamycin results in decreased cellular metabolic process, in Urinary Bladder, Cell Line, Tumor (PMID 24784839)
- 17-(dimethylaminoethylamino)-17-demethoxygeldanamycin results in decreased cellular metabolic process, in Blood, Cell Line, Tumor (PMID 37586545)
- 17-(dimethylaminoethylamino)-17-demethoxygeldanamycin results in decreased cellular metabolic process, in Brain, Cell Line, Tumor (PMID 37586545)
- 17-(dimethylaminoethylamino)-17-demethoxygeldanamycin results in decreased cellular metabolic process, in Blood, Cells, Cultured (PMID 37586545)
- TP53 protein affects the reaction [17-(dimethylaminoethylamino)-17-demethoxygeldanamycin results in decreased cellular metabolic process], in HCT116 Cells (PMID 37586545)
- 17-(dimethylaminoethylamino)-17-demethoxygeldanamycin inhibits the reaction [[TNF protein affects protein import into nucleus] which results in increased import of RELA protein], in HEK293 Cells (PMID 37586545)
- 17-(dimethylaminoethylamino)-17-demethoxygeldanamycin inhibits the reaction [Rotenone results in increased reactive oxygen species metabolic process], in Neurons, Cell Line, Tumor (PMID 24304935)
